Glycine Biosynthesis

ModelSEED biochemistry holds 8 reactions in this class.

Broader classes: Proteinogenic Amino Acid Biosynthesis; Amino Acid Biosynthesis

Pathways whose reactions all fall in this class (5):
- glycine biosynthesis I (2 reactions)
- glycine biosynthesis II (4 reactions)
- glycine biosynthesis III (1 reactions)
- glycine biosynthesis IV (1 reactions)
- glycine cleavage (4 reactions)